Caption: Metabolic flux distribution in the Central metabolism for three different stages of the cultivation. Carbon uptake is detailed in the box of the upper left corner in mmol/gDCWh and the fluxes are presented relative to this uptake. In each box between metabolites there are three numbers which correspond, from top to bottom, to the relative flux during batch, starvation and feeding phases. Depending on the time analyzed, the cell consumes Glucose (G), Citrate (C), Arabitol (A) or Ethanol (E). The biomass flux corresponds to the specific growth rate of the cell in h−1 and the negative fluxes refer to a change in the reaction directionality. Nomenclature: G6P = Glucose 6 Phosphate, Ru5P = Ribulose 5 Phosphate, ABT = Arabitol, PPP = Non-oxidative phase of the Pentose Phosphate Pathway, F6P = Fructose 6 Phosphate, G3P = Glyceraldehyde 3 Phosphate, DHAP = Dihydroxyacetone Phosphate, Pyr = Pyruvate, OAA = Oxaloacetate, Acald = Acetaldehyde, EtOH = Ethanol, AcCoA = Acetyl Coenzyme A, Cit = Citrate, Icit = Isocitrate, αkg = Alpha-keto glutarate, Mal = Malate and L- glut = Glutamate
Paper: Dynamic genome-scale metabolic modeling of the yeast Pichia pastoris. Francisco Saitua, et al. BMC Syst Biol. 2017;11:27. PMC5320773, F7
Pathway figure: Metabolic flux distribution in the Central metabolism for three different stages of the cultivation
